Molecular and cellular signaling pathways of nucleotide-binding domain, leucine-rich repeat, and pyrin domain-containing protein 3 in obesity, diabetes, and other metabolic diseases
Nucleotide-binding domain, leucine-rich repeat, and pyrin domain-containing protein 3 inflammasome: From action mechanism to therapeutic target in clinical trials. Chun-Ye Zhang, et al. World J Gastrointest Oncol. 2025 Feb 15;17(2). PMC11756006, F2

Molecular and cellular signaling pathways of nucleotide-binding domain, leucine-rich repeat, and pyrin domain-containing protein 3 in obesity, diabetes, and other metabolic diseases. In adipose tissue, interferon (IFN)-g and tumor necrosis factor (TNF)-α secreted from T helper (Th) 1 cells can promote macrophage differentiation from M2 to M1 phenotype. M1 macrophage infiltration results in the activation of nuclear factor kappa B (NF-kappaB) signaling pathway to induce nucleotide-binding domain, leucine-rich repeat, and pyrin domain-containing protein 3 (NLRP3) priming. Simultaneously, calcium influx and reactive oxygen species (ROS) production can increase the recruitment of more macrophages. In addition, excessive levels of TNF-α and free fatty acids (FFAs) can activate the NF-kappaB signaling leading to NLRP3 priming and activation. Oxidized low-density lipoprotein (OX-LDL) and short-chain fatty acid (SFA) can bind with CD36 to accelerate the release of cathepsin causing the NLRP3 activation. Lipids such as palmitate, ceramides, and cholesterol can interact with toll-like receptor (TLR) 2/4 to inactivate the adenosine monophosphate-activated protein kinase (AMPK) pathway, resulting in mitochondrial ROS and NLRP3 activation. Additionally, adenosine triphosphate (ATP)-associated imbalance of Na+, Ca2+, and K+ also contributes to the activation of the NLRP3 inflammasome. NLRP3 activation raises the levels of interleukin (IL)-1β, which increases insulin resistance and decreases glucose uptake. The cartoons in this figure were prepared using Biorender (https://biorender.com). GLUT: Glucose transporter type; TNFR: Tumor necrosis factor receptor

Candidate Homo sapiens genes, from OCR of the figure and alias matching: TLR2, TLR4, CD36, NLRP3, IFNG
